(4Z,15Z)-bilirubin IXalpha C12-beta-D-glucuronoside(in) + ATP + H2O = (4Z,15Z)-bilirubin IXalpha C12-beta-D-glucuronoside(out) + ADP + phosphate + H(+)
Rhea reaction RHEA:79155

Left side:
- (4Z,15Z)-bilirubin IXalpha C12-beta-D-glucuronoside [(4Z,15Z)-bilirubin IXα C12-β-D-glucuronoside(2−)] (inside): CHEBI:229705; formula C39H42N4O12, charge -2; SMILES C=CC1=C(C)/C(=C/c2[nH]c(Cc3[nH]c(/C=C4\NC(=O)C(C)=C4C=C)c(C)c3CCC(=O)[O-])c(CCC(=O)O[C@@H]3O[C@H](C(=O)[O-])[C@@H](O)[C@H](O)[C@H]3O)c2C)NC1=O
- ATP [ATP(4−)]: CHEBI:30616; formula C10H12N5O13P3, charge -4; SMILES Nc1ncnc2c1ncn2[C@@H]1O[C@H](COP(=O)([O-])OP(=O)([O-])OP(=O)([O-])[O-])[C@@H](O)[C@H]1O
- H2O [water]: CHEBI:15377; formula H2O, charge 0; SMILES O
Right side:
- (4Z,15Z)-bilirubin IXalpha C12-beta-D-glucuronoside [(4Z,15Z)-bilirubin IXα C12-β-D-glucuronoside(2−)] (outside): CHEBI:229705; formula C39H42N4O12, charge -2; SMILES C=CC1=C(C)/C(=C/c2[nH]c(Cc3[nH]c(/C=C4\NC(=O)C(C)=C4C=C)c(C)c3CCC(=O)[O-])c(CCC(=O)O[C@@H]3O[C@H](C(=O)[O-])[C@@H](O)[C@H](O)[C@H]3O)c2C)NC1=O
- ADP [ADP(3−)]: CHEBI:456216; formula C10H12N5O10P2, charge -3; SMILES Nc1ncnc2c1ncn2[C@@H]1O[C@H](COP(=O)([O-])OP(=O)([O-])[O-])[C@@H](O)[C@H]1O
- phosphate [hydrogenphosphate]: CHEBI:43474; formula HO4P, charge -2; SMILES O=P([O-])([O-])O
- H(+) [hydron]: CHEBI:15378; formula H, charge 1; SMILES [H+]
Reaction SMILES (left to right): C=CC1=C(C)/C(=C/C2=C(C)C(CCC(=O)O[C@@H]3O[C@H](C(=O)[O-])[C@@H](O)[C@H](O)[C@H]3O)=C(CC3=C(CCC(=O)[O-])C(C)=C(/C=C4\NC(=O)C(C)=C4C=C)N3)N2)NC1=O.NC1=NC=NC2=C1N=CN2[C@@H]1O[C@H](COP(=O)([O-])OP(=O)([O-])OP(=O)([O-])[O-])[C@@H](O)[C@H]1O.[H]O[H]>>C=CC1=C(C)/C(=C/C2=C(C)C(CCC(=O)O[C@@H]3O[C@H](C(=O)[O-])[C@@H](O)[C@H](O)[C@H]3O)=C(CC3=C(CCC(=O)[O-])C(C)=C(/C=C4\NC(=O)C(C)=C4C=C)N3)N2)NC1=O.NC1=NC=NC2=C1N=CN2[C@@H]1O[C@H](COP(=O)([O-])OP(=O)([O-])[O-])[C@@H](O)[C@H]1O.O=P([O-])([O-])O.[H+]
Status: approved, transport across a membrane, chemically balanced.

Enzymes curated in Swiss-Prot (8 proteins, 6 organisms):
- Homo sapiens (Human): ABCC1, ATP-binding cassette sub-family C member 1 (P33527; physiological direction left-to-right; experimental; PMID:9355767); ABCC2, ATP-binding cassette sub-family C member 2 (Q92887; physiological direction left-to-right; experimental; PMID:10421658, PMID:9355767)
- Rattus norvegicus (Rat): Abcc2, ATP-binding cassette sub-family C member 2 (Q63120; physiological direction left-to-right; experimental; PMID:10421658, PMID:9355767); Abcc1, ATP-binding cassette sub-family C member 1 (Q8CG09; physiological direction left-to-right; by similarity)
- Bos taurus (Bovine): ABCC1, ATP-binding cassette sub-family C member 1 (Q8HXQ5; physiological direction left-to-right; by similarity)
- Canis lupus familiaris (Dog) (Canis familiaris): ABCC1, ATP-binding cassette sub-family C member 1 (Q6UR05; physiological direction left-to-right; by similarity)
- Macaca fascicularis (Crab-eating macaque) (Cynomolgus monkey): ABCC1, ATP-binding cassette sub-family C member 1 (Q864R9; physiological direction left-to-right; by similarity)
- Mus musculus (Mouse): Abcc1, ATP-binding cassette sub-family C member 1 (O35379; physiological direction left-to-right; by similarity)

Literature: PMID:15083066, PMID:9355767, PMID:10421658
